Organism: Homo sapiens
Source: CollecTRI2
Regulator class: candidate transcription cofactor
Content: signed links from curated resources and from text mining of abstracts (ExTRI2); counts in brackets are statements of an increase or a decrease

Repressed targets (2):
- AHR (aryl hydrocarbon receptor): ExTRI2; PMID 17949687
- CYP1A1 (cytochrome P450 family 1 subfamily A member 1): ExTRI2; PMID 17949687

Targets with no sign in the literature, given a negative sign by the database's default rules (1):
- CCDC8 (coiled-coil domain containing 8 subunit of 3M complex): ExTRI2; PMID 25752541

Regulator: ANKRA2 (ankyrin repeat family A member 2)
